Organism: Homo sapiens

Ligands in cell-cell communication lists:
- CCL21 (C-C motif chemokine 21): listed by Cellinker (via LIANA)
- FBLN1 (Fibulin-1): listed by Cellinker (via LIANA)
- FBLN2 (Fibulin-2): listed by Cellinker (via LIANA)
- LPL (Lipoprotein lipase): listed by Cellinker (via LIANA)
- SELE (E-selectin): listed by Cellinker (via LIANA)
- SELL (L-selectin): listed by Cellinker (via LIANA); most lists have ligand and receptor the other way round
- VEGFA (Vascular endothelial growth factor A, long form): listed by Cellinker (via LIANA)

Receptor: VCAN
Protein name: Versican core protein